WNT signaling (SPIKE map) (part 4 of 6)

Organism: Homo sapiens

Wnt proteins are secreted lipid-modified glycoproteins that are required for basic developmental processes, such as cell-fate specification, progenitor-cell proliferation and the control of asymmetric cell division, in many different species and organs. There are at least three different Wnt pathways: the canonical pathway, (right), the Wnt/Ca2+ pathway (up-left) and the planar cell polarity (PCP) pathway (down-left). In the canonical Wnt pathway, the major effect of Wnt ligand binding to the receptors of the Frizzled and lipoprotein receptor-related protein (Lrp) families is the stabilization of cytoplasmic beta-catenin through inhibition of the beta-catenin degradation complex. Beta-catenin is then enters to the nucleus, activating Wnt-regulated genes (e.g., MYC) through its interaction with TCF (T-cell factor) family transcription factors and concomitant recruitment of coactivators. WNT/Ca2+ signaling is mediated through G proteins and phospholipases and leads to transient increases in cytoplasmic free calcium that subsequently activate the kinase PKC (protein kinase C) and CAMKII (calcium calmodulin mediated kinase II) and the phosphatase calcineurin. The WNT/Ca2+ pathway regulate the ventral cell fates, inhibit the dorsal axis formation, and mediate tissue separation and cell movements during gastrulation. Planar cell polarity (PCP) signaling leads to the activation of the small GTPases RHOA (RAS homologue gene-family member A) and RAC1, which activate the stress kinase JNK (Jun N-terminal kinase) and ROCK1 (RHO-associated coiled-coil-containing protein kinase 1) leading to the remodeling of the cytoskeleton and changes in cell adhesion and motility. The PCP pathway is crucial during major developmental processes like the convergent extension, neural tube closure, eyelid closure, hair bundle orientation in inner ear sensory cells, and hair follicle orientation in the skin.

519. Regulation_of_WNT10B_on_FZD5_using_N/A: NonActive_FZD5 => Active_FZD5
   catalyst: Active_WNT10B
520. Regulation_of_WNT10B_on_FZD6_using_N/A: NonActive_FZD6 => Active_FZD6
   catalyst: Active_WNT10B
521. Regulation_of_WNT10B_on_FZD7_using_N/A: NonActive_FZD7 => Active_FZD7
   catalyst: Active_WNT10B
522. Regulation_of_WNT10B_on_FZD8_using_N/A: NonActive_FZD8 => Active_FZD8
   catalyst: Active_WNT10B
523. Regulation_of_WNT10B_on_FZD9_using_N/A: NonActive_FZD9 => Active_FZD9
   catalyst: Active_WNT10B
524. Regulation_of_WNT10B_on_FZD10_using_N/A: NonActive_FZD10 => Active_FZD10
   catalyst: Active_WNT10B
525. Regulation_of_WNT2B_on_FZD1_using_N/A: NonActive_FZD1 => Active_FZD1
   catalyst: Active_WNT2B
526. Regulation_of_WNT2B_on_FZD2_using_N/A: NonActive_FZD2 => Active_FZD2
   catalyst: Active_WNT2B
527. Regulation_of_WNT2B_on_FZD3_using_N/A: NonActive_FZD3 => Active_FZD3
   catalyst: Active_WNT2B
528. Regulation_of_WNT2B_on_FZD4_using_N/A: NonActive_FZD4 => Active_FZD4
   catalyst: Active_WNT2B
529. Regulation_of_WNT2B_on_FZD5_using_N/A: NonActive_FZD5 => Active_FZD5
   catalyst: Active_WNT2B
530. Regulation_of_WNT2B_on_FZD6_using_N/A: NonActive_FZD6 => Active_FZD6
   catalyst: Active_WNT2B
531. Regulation_of_WNT2B_on_FZD7_using_N/A: NonActive_FZD7 => Active_FZD7
   catalyst: Active_WNT2B
532. Regulation_of_WNT2B_on_FZD8_using_N/A: NonActive_FZD8 => Active_FZD8
   catalyst: Active_WNT2B
533. Regulation_of_WNT2B_on_FZD9_using_N/A: NonActive_FZD9 => Active_FZD9
   catalyst: Active_WNT2B
534. Regulation_of_WNT2B_on_FZD10_using_N/A: NonActive_FZD10 => Active_FZD10
   catalyst: Active_WNT2B
535. Regulation_of_WNT9A_on_FZD1_using_N/A: NonActive_FZD1 => Active_FZD1
   catalyst: Active_WNT9A
536. Regulation_of_WNT9A_on_FZD2_using_N/A: NonActive_FZD2 => Active_FZD2
   catalyst: Active_WNT9A
537. Regulation_of_WNT9A_on_FZD3_using_N/A: NonActive_FZD3 => Active_FZD3
   catalyst: Active_WNT9A
538. Regulation_of_WNT9A_on_FZD4_using_N/A: NonActive_FZD4 => Active_FZD4
   catalyst: Active_WNT9A
539. Regulation_of_WNT9A_on_FZD5_using_N/A: NonActive_FZD5 => Active_FZD5
   catalyst: Active_WNT9A
540. Regulation_of_WNT9A_on_FZD6_using_N/A: NonActive_FZD6 => Active_FZD6
   catalyst: Active_WNT9A
541. Regulation_of_WNT9A_on_FZD7_using_N/A: NonActive_FZD7 => Active_FZD7
   catalyst: Active_WNT9A
542. Regulation_of_WNT9A_on_FZD8_using_N/A: NonActive_FZD8 => Active_FZD8
   catalyst: Active_WNT9A
543. Regulation_of_WNT9A_on_FZD9_using_N/A: NonActive_FZD9 => Active_FZD9
   catalyst: Active_WNT9A
544. Regulation_of_WNT9A_on_FZD10_using_N/A: NonActive_FZD10 => Active_FZD10
   catalyst: Active_WNT9A
545. Regulation_of_WNT9B_on_FZD1_using_N/A: NonActive_FZD1 => Active_FZD1
   catalyst: Active_WNT9B
546. Regulation_of_WNT9B_on_FZD2_using_N/A: NonActive_FZD2 => Active_FZD2
   catalyst: Active_WNT9B
547. Regulation_of_WNT9B_on_FZD3_using_N/A: NonActive_FZD3 => Active_FZD3
   catalyst: Active_WNT9B
548. Regulation_of_WNT9B_on_FZD4_using_N/A: NonActive_FZD4 => Active_FZD4
   catalyst: Active_WNT9B
549. Regulation_of_WNT9B_on_FZD5_using_N/A: NonActive_FZD5 => Active_FZD5
   catalyst: Active_WNT9B
550. Regulation_of_WNT9B_on_FZD6_using_N/A: NonActive_FZD6 => Active_FZD6
   catalyst: Active_WNT9B
551. Regulation_of_WNT9B_on_FZD7_using_N/A: NonActive_FZD7 => Active_FZD7
   catalyst: Active_WNT9B
552. Regulation_of_WNT9B_on_FZD8_using_N/A: NonActive_FZD8 => Active_FZD8
   catalyst: Active_WNT9B
553. Regulation_of_WNT9B_on_FZD9_using_N/A: NonActive_FZD9 => Active_FZD9
   catalyst: Active_WNT9B
554. Regulation_of_WNT9B_on_FZD10_using_N/A: NonActive_FZD10 => Active_FZD10
   catalyst: Active_WNT9B
555. Regulation_of_WNT10A_on_FZD1_using_N/A: NonActive_FZD1 => Active_FZD1
   catalyst: Active_WNT10A
556. Regulation_of_WNT10A_on_FZD2_using_N/A: NonActive_FZD2 => Active_FZD2
   catalyst: Active_WNT10A
557. Regulation_of_WNT10A_on_FZD3_using_N/A: NonActive_FZD3 => Active_FZD3
   catalyst: Active_WNT10A
558. Regulation_of_WNT10A_on_FZD4_using_N/A: NonActive_FZD4 => Active_FZD4
   catalyst: Active_WNT10A
559. Regulation_of_WNT10A_on_FZD5_using_N/A: NonActive_FZD5 => Active_FZD5
   catalyst: Active_WNT10A
560. Regulation_of_WNT10A_on_FZD6_using_N/A: NonActive_FZD6 => Active_FZD6
   catalyst: Active_WNT10A
561. Regulation_of_WNT10A_on_FZD7_using_N/A: NonActive_FZD7 => Active_FZD7
   catalyst: Active_WNT10A
562. Regulation_of_WNT10A_on_FZD8_using_N/A: NonActive_FZD8 => Active_FZD8
   catalyst: Active_WNT10A
563. Regulation_of_WNT10A_on_FZD9_using_N/A: NonActive_FZD9 => Active_FZD9
   catalyst: Active_WNT10A
564. Regulation_of_WNT10A_on_FZD10_using_N/A: NonActive_FZD10 => Active_FZD10
   catalyst: Active_WNT10A
565. Regulation_of_WNT5B_on_FZD1_using_N/A: NonActive_FZD1 => Active_FZD1
   catalyst: Active_WNT5B
566. Regulation_of_WNT5B_on_FZD2_using_N/A: NonActive_FZD2 => Active_FZD2
   catalyst: Active_WNT5B
567. Regulation_of_WNT5B_on_FZD3_using_N/A: NonActive_FZD3 => Active_FZD3
   catalyst: Active_WNT5B
568. Regulation_of_WNT5B_on_FZD4_using_N/A: NonActive_FZD4 => Active_FZD4
   catalyst: Active_WNT5B
569. Regulation_of_WNT5B_on_FZD5_using_N/A: NonActive_FZD5 => Active_FZD5
   catalyst: Active_WNT5B
570. Regulation_of_WNT5B_on_FZD6_using_N/A: NonActive_FZD6 => Active_FZD6
   catalyst: Active_WNT5B
571. Regulation_of_WNT5B_on_FZD7_using_N/A: NonActive_FZD7 => Active_FZD7
   catalyst: Active_WNT5B
572. Regulation_of_WNT5B_on_FZD8_using_N/A: NonActive_FZD8 => Active_FZD8
   catalyst: Active_WNT5B
573. Regulation_of_WNT5B_on_FZD9_using_N/A: NonActive_FZD9 => Active_FZD9
   catalyst: Active_WNT5B
574. Regulation_of_WNT5B_on_FZD10_using_N/A: NonActive_FZD10 => Active_FZD10
   catalyst: Active_WNT5B
575. Regulation_of_WNT3A_on_FZD1_using_N/A: NonActive_FZD1 => Active_FZD1
   catalyst: Active_WNT3A
576. Regulation_of_WNT3A_on_FZD2_using_N/A: NonActive_FZD2 => Active_FZD2
   catalyst: Active_WNT3A
577. Regulation_of_WNT3A_on_FZD3_using_N/A: NonActive_FZD3 => Active_FZD3
   catalyst: Active_WNT3A
578. Regulation_of_WNT3A_on_FZD4_using_N/A: NonActive_FZD4 => Active_FZD4
   catalyst: Active_WNT3A
579. Regulation_of_WNT3A_on_FZD5_using_N/A: NonActive_FZD5 => Active_FZD5
   catalyst: Active_WNT3A
580. Regulation_of_WNT3A_on_FZD6_using_N/A: NonActive_FZD6 => Active_FZD6
   catalyst: Active_WNT3A
581. Regulation_of_WNT3A_on_FZD7_using_N/A: NonActive_FZD7 => Active_FZD7
   catalyst: Active_WNT3A
582. Regulation_of_WNT3A_on_FZD8_using_N/A: NonActive_FZD8 => Active_FZD8
   catalyst: Active_WNT3A
583. Regulation_of_WNT3A_on_FZD9_using_N/A: NonActive_FZD9 => Active_FZD9
   catalyst: Active_WNT3A
584. Regulation_of_WNT3A_on_FZD10_using_N/A: NonActive_FZD10 => Active_FZD10
   catalyst: Active_WNT3A
585. Regulation_of_SFRP1_on_WNT16_using_N/A: NonActive_WNT16 => Active_WNT16
   inhibitor: Active_SFRP1
586. Regulation_of_SFRP1_on_WNT1_using_N/A: NonActive_WNT1 => Active_WNT1
   inhibitor: Active_SFRP1
587. Regulation_of_SFRP1_on_WNT2_using_N/A: NonActive_WNT2 => Active_WNT2
   inhibitor: Active_SFRP1
588. Regulation_of_SFRP1_on_WNT3_using_N/A: NonActive_WNT3 => Active_WNT3
   inhibitor: Active_SFRP1
589. Regulation_of_SFRP1_on_WNT6_using_N/A: NonActive_WNT6 => Active_WNT6
   inhibitor: Active_SFRP1
590. Regulation_of_SFRP1_on_WNT7A_using_N/A: NonActive_WNT7A => Active_WNT7A
   inhibitor: Active_SFRP1
591. Regulation_of_SFRP1_on_WNT7B_using_N/A: NonActive_WNT7B => Active_WNT7B
   inhibitor: Active_SFRP1
592. Regulation_of_SFRP1_on_WNT8A_using_N/A: NonActive_WNT8A => Active_WNT8A
   inhibitor: Active_SFRP1
593. Regulation_of_SFRP1_on_WNT8B_using_N/A: NonActive_WNT8B => Active_WNT8B
   inhibitor: Active_SFRP1
594. Regulation_of_SFRP1_on_WNT10B_using_N/A: NonActive_WNT10B => Active_WNT10B
   inhibitor: Active_SFRP1
595. Regulation_of_SFRP1_on_WNT2B_using_N/A: NonActive_WNT2B => Active_WNT2B
   inhibitor: Active_SFRP1
596. Regulation_of_SFRP1_on_WNT9A_using_N/A: NonActive_WNT9A => Active_WNT9A
   inhibitor: Active_SFRP1
597. Regulation_of_SFRP1_on_WNT9B_using_N/A: NonActive_WNT9B => Active_WNT9B
   inhibitor: Active_SFRP1
598. Regulation_of_SFRP1_on_WNT10A_using_N/A: NonActive_WNT10A => Active_WNT10A
   inhibitor: Active_SFRP1
599. Regulation_of_SFRP1_on_WNT5B_using_N/A: NonActive_WNT5B => Active_WNT5B
   inhibitor: Active_SFRP1
600. Regulation_of_SFRP1_on_WNT3A_using_N/A: NonActive_WNT3A => Active_WNT3A
   inhibitor: Active_SFRP1
601. Regulation_of_SFRP2_on_WNT16_using_N/A: NonActive_WNT16 => Active_WNT16
   inhibitor: Active_SFRP2
602. Regulation_of_SFRP2_on_WNT1_using_N/A: NonActive_WNT1 => Active_WNT1
   inhibitor: Active_SFRP2
603. Regulation_of_SFRP2_on_WNT2_using_N/A: NonActive_WNT2 => Active_WNT2
   inhibitor: Active_SFRP2
604. Regulation_of_SFRP2_on_WNT3_using_N/A: NonActive_WNT3 => Active_WNT3
   inhibitor: Active_SFRP2
605. Regulation_of_SFRP2_on_WNT6_using_N/A: NonActive_WNT6 => Active_WNT6
   inhibitor: Active_SFRP2
606. Regulation_of_SFRP2_on_WNT7A_using_N/A: NonActive_WNT7A => Active_WNT7A
   inhibitor: Active_SFRP2
607. Regulation_of_SFRP2_on_WNT7B_using_N/A: NonActive_WNT7B => Active_WNT7B
   inhibitor: Active_SFRP2
608. Regulation_of_SFRP2_on_WNT8A_using_N/A: NonActive_WNT8A => Active_WNT8A
   inhibitor: Active_SFRP2
609. Regulation_of_SFRP2_on_WNT8B_using_N/A: NonActive_WNT8B => Active_WNT8B
   inhibitor: Active_SFRP2
610. Regulation_of_SFRP2_on_WNT10B_using_N/A: NonActive_WNT10B => Active_WNT10B
   inhibitor: Active_SFRP2
611. Regulation_of_SFRP2_on_WNT2B_using_N/A: NonActive_WNT2B => Active_WNT2B
   inhibitor: Active_SFRP2
612. Regulation_of_SFRP2_on_WNT9A_using_N/A: NonActive_WNT9A => Active_WNT9A
   inhibitor: Active_SFRP2
613. Regulation_of_SFRP2_on_WNT9B_using_N/A: NonActive_WNT9B => Active_WNT9B
   inhibitor: Active_SFRP2
614. Regulation_of_SFRP2_on_WNT10A_using_N/A: NonActive_WNT10A => Active_WNT10A
   inhibitor: Active_SFRP2
615. Regulation_of_SFRP2_on_WNT5B_using_N/A: NonActive_WNT5B => Active_WNT5B
   inhibitor: Active_SFRP2
616. Regulation_of_SFRP2_on_WNT3A_using_N/A: NonActive_WNT3A => Active_WNT3A
   inhibitor: Active_SFRP2
617. Regulation_of_SFRP4_on_WNT16_using_N/A: NonActive_WNT16 => Active_WNT16
   inhibitor: Active_SFRP4
618. Regulation_of_SFRP4_on_WNT1_using_N/A: NonActive_WNT1 => Active_WNT1
   inhibitor: Active_SFRP4
619. Regulation_of_SFRP4_on_WNT2_using_N/A: NonActive_WNT2 => Active_WNT2
   inhibitor: Active_SFRP4
620. Regulation_of_SFRP4_on_WNT3_using_N/A: NonActive_WNT3 => Active_WNT3
   inhibitor: Active_SFRP4
621. Regulation_of_SFRP4_on_WNT6_using_N/A: NonActive_WNT6 => Active_WNT6
   inhibitor: Active_SFRP4
622. Regulation_of_SFRP4_on_WNT7A_using_N/A: NonActive_WNT7A => Active_WNT7A
   inhibitor: Active_SFRP4
623. Regulation_of_SFRP4_on_WNT7B_using_N/A: NonActive_WNT7B => Active_WNT7B
   inhibitor: Active_SFRP4
624. Regulation_of_SFRP4_on_WNT8A_using_N/A: NonActive_WNT8A => Active_WNT8A
   inhibitor: Active_SFRP4
625. Regulation_of_SFRP4_on_WNT8B_using_N/A: NonActive_WNT8B => Active_WNT8B
   inhibitor: Active_SFRP4
626. Regulation_of_SFRP4_on_WNT10B_using_N/A: NonActive_WNT10B => Active_WNT10B
   inhibitor: Active_SFRP4
627. Regulation_of_SFRP4_on_WNT2B_using_N/A: NonActive_WNT2B => Active_WNT2B
   inhibitor: Active_SFRP4
628. Regulation_of_SFRP4_on_WNT9A_using_N/A: NonActive_WNT9A => Active_WNT9A
   inhibitor: Active_SFRP4
629. Regulation_of_SFRP4_on_WNT9B_using_N/A: NonActive_WNT9B => Active_WNT9B
   inhibitor: Active_SFRP4
630. Regulation_of_SFRP4_on_WNT10A_using_N/A: NonActive_WNT10A => Active_WNT10A
   inhibitor: Active_SFRP4
631. Regulation_of_SFRP4_on_WNT5B_using_N/A: NonActive_WNT5B => Active_WNT5B
   inhibitor: Active_SFRP4
632. Regulation_of_SFRP4_on_WNT3A_using_N/A: NonActive_WNT3A => Active_WNT3A
   inhibitor: Active_SFRP4
633. Regulation_of_SFRP5_on_WNT16_using_N/A: NonActive_WNT16 => Active_WNT16
   inhibitor: Active_SFRP5
634. Regulation_of_SFRP5_on_WNT1_using_N/A: NonActive_WNT1 => Active_WNT1
   inhibitor: Active_SFRP5
635. Regulation_of_SFRP5_on_WNT2_using_N/A: NonActive_WNT2 => Active_WNT2
   inhibitor: Active_SFRP5
636. Regulation_of_SFRP5_on_WNT3_using_N/A: NonActive_WNT3 => Active_WNT3
   inhibitor: Active_SFRP5
637. Regulation_of_SFRP5_on_WNT6_using_N/A: NonActive_WNT6 => Active_WNT6
   inhibitor: Active_SFRP5
638. Regulation_of_SFRP5_on_WNT7A_using_N/A: NonActive_WNT7A => Active_WNT7A
   inhibitor: Active_SFRP5
639. Regulation_of_SFRP5_on_WNT7B_using_N/A: NonActive_WNT7B => Active_WNT7B
   inhibitor: Active_SFRP5
640. Regulation_of_SFRP5_on_WNT8A_using_N/A: NonActive_WNT8A => Active_WNT8A
   inhibitor: Active_SFRP5
641. Regulation_of_SFRP5_on_WNT8B_using_N/A: NonActive_WNT8B => Active_WNT8B
   inhibitor: Active_SFRP5
642. Regulation_of_SFRP5_on_WNT10B_using_N/A: NonActive_WNT10B => Active_WNT10B
   inhibitor: Active_SFRP5
643. Regulation_of_SFRP5_on_WNT2B_using_N/A: NonActive_WNT2B => Active_WNT2B
   inhibitor: Active_SFRP5
644. Regulation_of_SFRP5_on_WNT9A_using_N/A: NonActive_WNT9A => Active_WNT9A
   inhibitor: Active_SFRP5
645. Regulation_of_SFRP5_on_WNT9B_using_N/A: NonActive_WNT9B => Active_WNT9B
   inhibitor: Active_SFRP5
646. Regulation_of_SFRP5_on_WNT10A_using_N/A: NonActive_WNT10A => Active_WNT10A
   inhibitor: Active_SFRP5
647. Regulation_of_SFRP5_on_WNT5B_using_N/A: NonActive_WNT5B => Active_WNT5B
   inhibitor: Active_SFRP5
648. Regulation_of_SFRP5_on_WNT3A_using_N/A: NonActive_WNT3A => Active_WNT3A
   inhibitor: Active_SFRP5
649. Regulation_of_FRZB_on_WNT16_using_N/A: NonActive_WNT16 => Active_WNT16
   inhibitor: Active_FRZB
650. Regulation_of_FRZB_on_WNT1_using_N/A: NonActive_WNT1 => Active_WNT1
   inhibitor: Active_FRZB
651. Regulation_of_FRZB_on_WNT2_using_N/A: NonActive_WNT2 => Active_WNT2
   inhibitor: Active_FRZB
652. Regulation_of_FRZB_on_WNT3_using_N/A: NonActive_WNT3 => Active_WNT3
   inhibitor: Active_FRZB
653. Regulation_of_FRZB_on_WNT6_using_N/A: NonActive_WNT6 => Active_WNT6
   inhibitor: Active_FRZB
654. Regulation_of_FRZB_on_WNT7A_using_N/A: NonActive_WNT7A => Active_WNT7A
   inhibitor: Active_FRZB
655. Regulation_of_FRZB_on_WNT7B_using_N/A: NonActive_WNT7B => Active_WNT7B
   inhibitor: Active_FRZB
656. Regulation_of_FRZB_on_WNT8A_using_N/A: NonActive_WNT8A => Active_WNT8A
   inhibitor: Active_FRZB
657. Regulation_of_FRZB_on_WNT8B_using_N/A: NonActive_WNT8B => Active_WNT8B
   inhibitor: Active_FRZB
658. Regulation_of_FRZB_on_WNT10B_using_N/A: NonActive_WNT10B => Active_WNT10B
   inhibitor: Active_FRZB
659. Regulation_of_FRZB_on_WNT2B_using_N/A: NonActive_WNT2B => Active_WNT2B
   inhibitor: Active_FRZB
660. Regulation_of_FRZB_on_WNT9A_using_N/A: NonActive_WNT9A => Active_WNT9A
   inhibitor: Active_FRZB
661. Regulation_of_FRZB_on_WNT9B_using_N/A: NonActive_WNT9B => Active_WNT9B
   inhibitor: Active_FRZB
662. Regulation_of_FRZB_on_WNT10A_using_N/A: NonActive_WNT10A => Active_WNT10A
   inhibitor: Active_FRZB
663. Regulation_of_FRZB_on_WNT5B_using_N/A: NonActive_WNT5B => Active_WNT5B
   inhibitor: Active_FRZB
664. Regulation_of_FRZB_on_WNT3A_using_N/A: NonActive_WNT3A => Active_WNT3A
   inhibitor: Active_FRZB
665. Regulation_of_CER1_on_WNT4_using_N/A: NonActive_WNT4 => Active_WNT4
   inhibitor: Active_CER1
666. Regulation_of_CER1_on_WNT5A_using_N/A: NonActive_WNT5A => Active_WNT5A
   inhibitor: Active_CER1
667. Regulation_of_CER1_on_WNT11_using_N/A: NonActive_WNT11 => Active_WNT11
   inhibitor: Active_CER1
668. Regulation_of_SFRP1_on_FZD1_using_N/A: NonActive_FZD1 => Active_FZD1
   inhibitor: Active_SFRP1
669. Regulation_of_SFRP1_on_FZD2_using_N/A: NonActive_FZD2 => Active_FZD2
   inhibitor: Active_SFRP1
670. Regulation_of_SFRP1_on_FZD3_using_N/A: NonActive_FZD3 => Active_FZD3
   inhibitor: Active_SFRP1
671. Regulation_of_SFRP1_on_FZD4_using_N/A: NonActive_FZD4 => Active_FZD4
   inhibitor: Active_SFRP1
672. Regulation_of_SFRP1_on_FZD5_using_N/A: NonActive_FZD5 => Active_FZD5
   inhibitor: Active_SFRP1
673. Regulation_of_SFRP1_on_FZD6_using_N/A: NonActive_FZD6 => Active_FZD6
   inhibitor: Active_SFRP1
674. Regulation_of_SFRP1_on_FZD7_using_N/A: NonActive_FZD7 => Active_FZD7
   inhibitor: Active_SFRP1
675. Regulation_of_SFRP1_on_FZD8_using_N/A: NonActive_FZD8 => Active_FZD8
   inhibitor: Active_SFRP1
676. Regulation_of_SFRP1_on_FZD9_using_N/A: NonActive_FZD9 => Active_FZD9
   inhibitor: Active_SFRP1
677. Regulation_of_SFRP1_on_FZD10_using_N/A: NonActive_FZD10 => Active_FZD10
   inhibitor: Active_SFRP1
678. Regulation_of_SFRP2_on_FZD1_using_N/A: NonActive_FZD1 => Active_FZD1
   inhibitor: Active_SFRP2
679. Regulation_of_SFRP2_on_FZD2_using_N/A: NonActive_FZD2 => Active_FZD2
   inhibitor: Active_SFRP2
680. Regulation_of_SFRP2_on_FZD3_using_N/A: NonActive_FZD3 => Active_FZD3
   inhibitor: Active_SFRP2
681. Regulation_of_SFRP2_on_FZD4_using_N/A: NonActive_FZD4 => Active_FZD4
   inhibitor: Active_SFRP2
682. Regulation_of_SFRP2_on_FZD5_using_N/A: NonActive_FZD5 => Active_FZD5
   inhibitor: Active_SFRP2
683. Regulation_of_SFRP2_on_FZD6_using_N/A: NonActive_FZD6 => Active_FZD6
   inhibitor: Active_SFRP2
684. Regulation_of_SFRP2_on_FZD7_using_N/A: NonActive_FZD7 => Active_FZD7
   inhibitor: Active_SFRP2
685. Regulation_of_SFRP2_on_FZD8_using_N/A: NonActive_FZD8 => Active_FZD8
   inhibitor: Active_SFRP2
686. Regulation_of_SFRP2_on_FZD9_using_N/A: NonActive_FZD9 => Active_FZD9
   inhibitor: Active_SFRP2
687. Regulation_of_SFRP2_on_FZD10_using_N/A: NonActive_FZD10 => Active_FZD10
   inhibitor: Active_SFRP2
688. Regulation_of_SFRP4_on_FZD1_using_N/A: NonActive_FZD1 => Active_FZD1
   inhibitor: Active_SFRP4
689. Regulation_of_SFRP4_on_FZD2_using_N/A: NonActive_FZD2 => Active_FZD2
   inhibitor: Active_SFRP4
690. Regulation_of_SFRP4_on_FZD3_using_N/A: NonActive_FZD3 => Active_FZD3
   inhibitor: Active_SFRP4
691. Regulation_of_SFRP4_on_FZD4_using_N/A: NonActive_FZD4 => Active_FZD4
   inhibitor: Active_SFRP4
692. Regulation_of_SFRP4_on_FZD5_using_N/A: NonActive_FZD5 => Active_FZD5
   inhibitor: Active_SFRP4
693. Regulation_of_SFRP4_on_FZD6_using_N/A: NonActive_FZD6 => Active_FZD6
   inhibitor: Active_SFRP4
694. Regulation_of_SFRP4_on_FZD7_using_N/A: NonActive_FZD7 => Active_FZD7
   inhibitor: Active_SFRP4
695. Regulation_of_SFRP4_on_FZD8_using_N/A: NonActive_FZD8 => Active_FZD8
   inhibitor: Active_SFRP4
696. Regulation_of_SFRP4_on_FZD9_using_N/A: NonActive_FZD9 => Active_FZD9
   inhibitor: Active_SFRP4
697. Regulation_of_SFRP4_on_FZD10_using_N/A: NonActive_FZD10 => Active_FZD10
   inhibitor: Active_SFRP4
698. Regulation_of_SFRP5_on_FZD1_using_N/A: NonActive_FZD1 => Active_FZD1
   inhibitor: Active_SFRP5
699. Regulation_of_SFRP5_on_FZD2_using_N/A: NonActive_FZD2 => Active_FZD2
   inhibitor: Active_SFRP5
700. Regulation_of_SFRP5_on_FZD3_using_N/A: NonActive_FZD3 => Active_FZD3
   inhibitor: Active_SFRP5
701. Regulation_of_SFRP5_on_FZD4_using_N/A: NonActive_FZD4 => Active_FZD4
   inhibitor: Active_SFRP5
702. Regulation_of_SFRP5_on_FZD5_using_N/A: NonActive_FZD5 => Active_FZD5
   inhibitor: Active_SFRP5
703. Regulation_of_SFRP5_on_FZD6_using_N/A: NonActive_FZD6 => Active_FZD6
   inhibitor: Active_SFRP5
704. Regulation_of_SFRP5_on_FZD7_using_N/A: NonActive_FZD7 => Active_FZD7
   inhibitor: Active_SFRP5
705. Regulation_of_SFRP5_on_FZD8_using_N/A: NonActive_FZD8 => Active_FZD8
   inhibitor: Active_SFRP5
706. Regulation_of_SFRP5_on_FZD9_using_N/A: NonActive_FZD9 => Active_FZD9
   inhibitor: Active_SFRP5
707. Regulation_of_SFRP5_on_FZD10_using_N/A: NonActive_FZD10 => Active_FZD10
   inhibitor: Active_SFRP5
708. Regulation_of_FRZB_on_FZD1_using_N/A: NonActive_FZD1 => Active_FZD1
   inhibitor: Active_FRZB
709. Regulation_of_FRZB_on_FZD2_using_N/A: NonActive_FZD2 => Active_FZD2
   inhibitor: Active_FRZB
710. Regulation_of_FRZB_on_FZD3_using_N/A: NonActive_FZD3 => Active_FZD3
   inhibitor: Active_FRZB
711. Regulation_of_FRZB_on_FZD4_using_N/A: NonActive_FZD4 => Active_FZD4
   inhibitor: Active_FRZB
712. Regulation_of_FRZB_on_FZD5_using_N/A: NonActive_FZD5 => Active_FZD5
   inhibitor: Active_FRZB
713. Regulation_of_FRZB_on_FZD6_using_N/A: NonActive_FZD6 => Active_FZD6
   inhibitor: Active_FRZB
714. Regulation_of_FRZB_on_FZD7_using_N/A: NonActive_FZD7 => Active_FZD7
   inhibitor: Active_FRZB
715. Regulation_of_FRZB_on_FZD8_using_N/A: NonActive_FZD8 => Active_FZD8
   inhibitor: Active_FRZB
716. Regulation_of_FRZB_on_FZD9_using_N/A: NonActive_FZD9 => Active_FZD9
   inhibitor: Active_FRZB
717. Regulation_of_FRZB_on_FZD10_using_N/A: NonActive_FZD10 => Active_FZD10
   inhibitor: Active_FRZB
718. Regulation_of_WIF1_on_WNT4_using_N/A: NonActive_WNT4 => Active_WNT4
   inhibitor: Active_WIF1
719. Regulation_of_WIF1_on_WNT5A_using_N/A: NonActive_WNT5A => Active_WNT5A
   inhibitor: Active_WIF1
720. Regulation_of_WIF1_on_WNT11_using_N/A: NonActive_WNT11 => Active_WNT11
   inhibitor: Active_WIF1
721. Regulation_of_DACT1_on_DVL2_using_Physical Interaction (conformational transition): NonActive_DVL2 => Active_DVL2
   inhibitor: Active_DACT1
722. Regulation_of_DACT1_on_DVL3_using_Physical Interaction (conformational transition): NonActive_DVL3 => Active_DVL3
   inhibitor: Active_DACT1
723. Regulation_of_DACT1_on_DVL1_using_Physical Interaction (conformational transition): NonActive_DVL1 => Active_DVL1
   inhibitor: Active_DACT1
724. Regulation_of_DACT2_on_DVL2_using_Physical Interaction (conformational transition): NonActive_DVL2 => Active_DVL2
   inhibitor: Active_DACT2
725. Regulation_of_DACT2_on_DVL3_using_Physical Interaction (conformational transition): NonActive_DVL3 => Active_DVL3
   inhibitor: Active_DACT2
726. Regulation_of_DACT2_on_DVL1_using_Physical Interaction (conformational transition): NonActive_DVL1 => Active_DVL1
   inhibitor: Active_DACT2
727. Regulation_of_DACT3_on_DVL2_using_Physical Interaction (conformational transition): NonActive_DVL2 => Active_DVL2
   inhibitor: Active_DACT3
728. Regulation_of_DACT3_on_DVL3_using_Physical Interaction (conformational transition): NonActive_DVL3 => Active_DVL3
   inhibitor: Active_DACT3
729. Regulation_of_DACT3_on_DVL1_using_Physical Interaction (conformational transition): NonActive_DVL1 => Active_DVL1
   inhibitor: Active_DACT3
730. Regulation_of_GNB2_on_PLCD1_using_Physical Interaction (conformational transition): NonActive_PLCD1 => Active_PLCD1
   catalyst: Active_GNB2
731. Regulation_of_GNB2_on_PLCG1_using_Physical Interaction (conformational transition): NonActive_PLCG1 => Active_PLCG1
   catalyst: Active_GNB2
732. Regulation_of_GNB2_on_PLCG2_using_Physical Interaction (conformational transition): NonActive_PLCG2 => Active_PLCG2
   catalyst: Active_GNB2
733. Regulation_of_GNB2_on_PLCE1_using_Physical Interaction (conformational transition): NonActive_PLCE1 => Active_PLCE1
   catalyst: Active_GNB2
734. Regulation_of_GNB2_on_PLCH1_using_Physical Interaction (conformational transition): NonActive_PLCH1 => Active_PLCH1
   catalyst: Active_GNB2
735. Regulation_of_GNB2_on_PLCZ1_using_Physical Interaction (conformational transition): NonActive_PLCZ1 => Active_PLCZ1
   catalyst: Active_GNB2
736. Regulation_of_GNB2_on_PLCH2_using_Physical Interaction (conformational transition): NonActive_PLCH2 => Active_PLCH2
   catalyst: Active_GNB2
737. Regulation_of_GNB1_on_PLCD1_using_Physical Interaction (conformational transition): NonActive_PLCD1 => Active_PLCD1
   catalyst: Active_GNB1
738. Regulation_of_GNB1_on_PLCG1_using_Physical Interaction (conformational transition): NonActive_PLCG1 => Active_PLCG1
   catalyst: Active_GNB1
739. Regulation_of_GNB1_on_PLCG2_using_Physical Interaction (conformational transition): NonActive_PLCG2 => Active_PLCG2
   catalyst: Active_GNB1
740. Regulation_of_GNB1_on_PLCE1_using_Physical Interaction (conformational transition): NonActive_PLCE1 => Active_PLCE1
   catalyst: Active_GNB1
741. Regulation_of_GNB1_on_PLCH1_using_Physical Interaction (conformational transition): NonActive_PLCH1 => Active_PLCH1
   catalyst: Active_GNB1
742. Regulation_of_GNB1_on_PLCZ1_using_Physical Interaction (conformational transition): NonActive_PLCZ1 => Active_PLCZ1
   catalyst: Active_GNB1
743. Regulation_of_GNB1_on_PLCH2_using_Physical Interaction (conformational transition): NonActive_PLCH2 => Active_PLCH2
   catalyst: Active_GNB1
744. Regulation_of_GNB3_on_PLCD1_using_Physical Interaction (conformational transition): NonActive_PLCD1 => Active_PLCD1
   catalyst: Active_GNB3
745. Regulation_of_GNB3_on_PLCG1_using_Physical Interaction (conformational transition): NonActive_PLCG1 => Active_PLCG1
   catalyst: Active_GNB3
746. Regulation_of_GNB3_on_PLCG2_using_Physical Interaction (conformational transition): NonActive_PLCG2 => Active_PLCG2
   catalyst: Active_GNB3
747. Regulation_of_GNB3_on_PLCE1_using_Physical Interaction (conformational transition): NonActive_PLCE1 => Active_PLCE1
   catalyst: Active_GNB3
748. Regulation_of_GNB3_on_PLCH1_using_Physical Interaction (conformational transition): NonActive_PLCH1 => Active_PLCH1
   catalyst: Active_GNB3
749. Regulation_of_GNB3_on_PLCZ1_using_Physical Interaction (conformational transition): NonActive_PLCZ1 => Active_PLCZ1
   catalyst: Active_GNB3
750. Regulation_of_GNB3_on_PLCH2_using_Physical Interaction (conformational transition): NonActive_PLCH2 => Active_PLCH2
   catalyst: Active_GNB3
751. Regulation_of_GNB4_on_PLCD1_using_Physical Interaction (conformational transition): NonActive_PLCD1 => Active_PLCD1
   catalyst: Active_GNB4
752. Regulation_of_GNB4_on_PLCG1_using_Physical Interaction (conformational transition): NonActive_PLCG1 => Active_PLCG1
   catalyst: Active_GNB4
753. Regulation_of_GNB4_on_PLCG2_using_Physical Interaction (conformational transition): NonActive_PLCG2 => Active_PLCG2
   catalyst: Active_GNB4
754. Regulation_of_GNB4_on_PLCE1_using_Physical Interaction (conformational transition): NonActive_PLCE1 => Active_PLCE1
   catalyst: Active_GNB4
755. Regulation_of_GNB4_on_PLCH1_using_Physical Interaction (conformational transition): NonActive_PLCH1 => Active_PLCH1
   catalyst: Active_GNB4
756. Regulation_of_GNB4_on_PLCZ1_using_Physical Interaction (conformational transition): NonActive_PLCZ1 => Active_PLCZ1
   catalyst: Active_GNB4
757. Regulation_of_GNB4_on_PLCH2_using_Physical Interaction (conformational transition): NonActive_PLCH2 => Active_PLCH2
   catalyst: Active_GNB4
758. Regulation_of_GNG10_on_PLCD1_using_Physical Interaction (conformational transition): NonActive_PLCD1 => Active_PLCD1
   catalyst: Active_GNG10
759. Regulation_of_GNG10_on_PLCG1_using_Physical Interaction (conformational transition): NonActive_PLCG1 => Active_PLCG1
   catalyst: Active_GNG10
760. Regulation_of_GNG10_on_PLCG2_using_Physical Interaction (conformational transition): NonActive_PLCG2 => Active_PLCG2
   catalyst: Active_GNG10
761. Regulation_of_GNG10_on_PLCE1_using_Physical Interaction (conformational transition): NonActive_PLCE1 => Active_PLCE1
   catalyst: Active_GNG10
762. Regulation_of_GNG10_on_PLCH1_using_Physical Interaction (conformational transition): NonActive_PLCH1 => Active_PLCH1
   catalyst: Active_GNG10
763. Regulation_of_GNG10_on_PLCZ1_using_Physical Interaction (conformational transition): NonActive_PLCZ1 => Active_PLCZ1
   catalyst: Active_GNG10
764. Regulation_of_GNG10_on_PLCH2_using_Physical Interaction (conformational transition): NonActive_PLCH2 => Active_PLCH2
   catalyst: Active_GNG10
765. Regulation_of_GNG2_on_PLCD1_using_Physical Interaction (conformational transition): NonActive_PLCD1 => Active_PLCD1
   catalyst: Active_GNG2
766. Regulation_of_GNG2_on_PLCG1_using_Physical Interaction (conformational transition): NonActive_PLCG1 => Active_PLCG1
   catalyst: Active_GNG2
767. Regulation_of_GNG2_on_PLCG2_using_Physical Interaction (conformational transition): NonActive_PLCG2 => Active_PLCG2
   catalyst: Active_GNG2
768. Regulation_of_GNG2_on_PLCE1_using_Physical Interaction (conformational transition): NonActive_PLCE1 => Active_PLCE1
   catalyst: Active_GNG2
769. Regulation_of_GNG2_on_PLCH1_using_Physical Interaction (conformational transition): NonActive_PLCH1 => Active_PLCH1
   catalyst: Active_GNG2
770. Regulation_of_GNG2_on_PLCZ1_using_Physical Interaction (conformational transition): NonActive_PLCZ1 => Active_PLCZ1
   catalyst: Active_GNG2
771. Regulation_of_GNG2_on_PLCH2_using_Physical Interaction (conformational transition): NonActive_PLCH2 => Active_PLCH2
   catalyst: Active_GNG2
772. Regulation_of_GNG11_on_PLCD1_using_Physical Interaction (conformational transition): NonActive_PLCD1 => Active_PLCD1
   catalyst: Active_GNG11
773. Regulation_of_GNG11_on_PLCG1_using_Physical Interaction (conformational transition): NonActive_PLCG1 => Active_PLCG1
   catalyst: Active_GNG11
774. Regulation_of_GNG11_on_PLCG2_using_Physical Interaction (conformational transition): NonActive_PLCG2 => Active_PLCG2
   catalyst: Active_GNG11
775. Regulation_of_GNG11_on_PLCE1_using_Physical Interaction (conformational transition): NonActive_PLCE1 => Active_PLCE1
   catalyst: Active_GNG11